72 kDa type IV collagenase (gene MMP2, UniProt P08253, HMDBP02804, locus 16q13-q21); also called 72 kDa gelatinase, Gelatinase A, MMP-2, Matrix metalloproteinase-2, PEX, TBE-1

Organism: Homo sapiens
EC: 3.4.24.24
Location: Nucleus; Secreted; Membrane; extracellular space; extracellular matrix
General function: Involved in metalloendopeptidase activity
Specific function: PEX, the C-terminal non-catalytic fragment of MMP2, posseses anti-angiogenic and anti-tumor properties and inhibits cell migration and cell adhesion to FGF2 and vitronectin. Ligand for integrinv/beta3 on the surface of blood vessels
Domains: Hemopexin (PF00045), fn2 (PF00040), Peptidase_M10 (PF00413), PG_binding_1 (PF01471)

Associated metabolites
Calcium; Marimastat (PMID 11752352, 10460642, 15056115, 11790786, 12527923, 15748894); Captopril (PMID 17308006, 19057128, 10328230, 12381651, 15993560, 20184869); Halofuginone (PMID 11099465)

Gene Ontology
Component: extracellular region part; extracellular matrix
Function: metalloendopeptidase activity; cation binding; hydrolase activity; zinc ion binding; transition metal ion binding; peptidase activity; peptidase activity, acting on l-amino acid peptides; metallopeptidase activity; catalytic activity; binding; metal ion binding; endopeptidase activity; ion binding
Process: macromolecule metabolic process; metabolic process; protein metabolic process; proteolysis

References
PMID 14702039, PMID 15489334, PMID 16959974, PMID 19493954, PMID 11179305, PMID 12879005, PMID 1480041, PMID 2162831, PMID 1851724, PMID 2158484, PMID 2834383, PMID 1655733, PMID 8646777, PMID 9119036, PMID 9476898, PMID 10559137, PMID 11029402, PMID 11751392, PMID 11710594, PMID 14766804, PMID 17435175, PMID 18971601, PMID 7583664, PMID 8549817, PMID 10356396, PMID 10545322, PMID 11320090, PMID 12147339, PMID 11928808, PMID 12032297, PMID 16392792, PMID 11431697, PMID 15691365, PMID 16542393